Plant Extracts
Pseudopleuronectes americanus, Comparative Toxicogenomics Database, MeSH D010936

Plant Extracts results in increased expression of mRNA:
- CTSL, FKBP2 (PMID 15792627)
